Pathway figure: Targeting the MDM2-p53 pathway in dedifferentiated liposarcoma
Paper: Targeting the MDM2-p53 pathway in dedifferentiated liposarcoma. Raymond S. Traweek, et al. Front Oncol. 2022;12:1006959. PMC9684653, F3
Candidate Homo sapiens genes, from OCR of the figure and alias matching: TSC2, MTOR, MDM2, ATM, AURKA
Candidate Mus musculus genes, from OCR of the figure and alias matching: Tsc2, Mtor, Mdm2, Atm, Myc, Aurka

Caption: Overview of the MDM2–p53 pathway in response to DNA damage. In the absence of DNA damage, MDM2 facilitates ubiquitination of p53, tagging it for proteosomal degradation. Damage to DNA activates kinases, including ataxia telangiectasia-mutated (ATM) kinase, which are responsible for phosphorylating MDM2 and reducing its affinity to bind cytosolic p53. Regulators of the MDM2–p53 interaction include the AKT/mTOR pathway, ARF, and c-MYC. Downstream transcriptional targets of p53 serve to arrest cell-cycle progression and induce cellular apoptosis. Multiple sites of action are targeted by MDM2 and MDM2–p53 inhibitors, which decrease p53 degradation in tumors with wild-type p53. Created with BioRender.com.
